Type: small molecule
Organism: Homo sapiens

Targets:
[this small molecule] up-regulates the activity of CNR1 by chemical activation. PMID 29751000

Regulator: episterol ester
Identifier: CHEBI:52393